4,4'-diaminodiphenylmethane
Homo sapiens, Comparative Toxicogenomics Database, MeSH C009505

4,4'-diaminodiphenylmethane results in decreased expression of mRNA:
- CYP17A1, CYP19A1, STAR (PMID 31100596)

4,4'-diaminodiphenylmethane results in increased expression of protein:
- IL4 (PMID 9034685)

Effects on cell and tissue processes:
- 4,4'-diaminodiphenylmethane results in increased negative regulation of estradiol secretion, in Adrenal Cortex, Cell Line, Tumor (PMID 31100596)
- 4,4'-diaminodiphenylmethane results in increased negative regulation of testosterone secretion, in Adrenal Cortex, Cell Line, Tumor (PMID 31100596)
- 4,4'-diaminodiphenylmethane results in increased positive regulation of cell population proliferation, in Pulmonary Artery, Muscle, Smooth, Endothelial Cells (PMID 26116029)
- Fluoxetine inhibits the reaction [4,4'-diaminodiphenylmethane results in increased positive regulation of cell population proliferation], in Pulmonary Artery, Muscle, Smooth, Endothelial Cells (PMID 26116029)
- Fulvestrant inhibits the reaction [4,4'-diaminodiphenylmethane results in increased positive regulation of cell population proliferation], in Pulmonary Artery, Muscle, Smooth, Endothelial Cells (PMID 26116029)
- 4,4'-diaminodiphenylmethane results in increased positive regulation of serotonin secretion, in Pulmonary Artery, Muscle, Smooth, Endothelial Cells (PMID 26116029)
- Fulvestrant inhibits the reaction [4,4'-diaminodiphenylmethane results in increased positive regulation of serotonin secretion], in Pulmonary Artery, Muscle, Smooth, Endothelial Cells (PMID 26116029)
- 4,4'-diaminodiphenylmethane results in increased positive regulation of serotonin uptake, in Pulmonary Artery, Muscle, Smooth, Endothelial Cells (PMID 26116029)
- Fluoxetine inhibits the reaction [4,4'-diaminodiphenylmethane results in increased positive regulation of serotonin uptake], in Pulmonary Artery, Muscle, Smooth, Endothelial Cells (PMID 26116029)
- Fulvestrant inhibits the reaction [4,4'-diaminodiphenylmethane results in increased positive regulation of serotonin uptake], in Pulmonary Artery, Muscle, Smooth, Endothelial Cells (PMID 26116029)
